Organism: Homo sapiens
Source: miRTarBase
Content: experimentally tested microRNA to target interactions; genes are those of the organism named

Repressed targets with strong evidence (4):
- BCL2L11 (BCL2 like 11): Immunohistochemistry, Luciferase reporter assay, qRT-PCR, Western blot; PMID 28254439
- CDKN1A (cyclin dependent kinase inhibitor 1A): qRT-PCR, Luciferase reporter assay, Western blot; PMID 20190813
- PA2G4 (proliferation-associated 2G4): Luciferase reporter assay, qRT-PCR, Western blot; PMID 25926693
- TCEAL1 (transcription elongation factor A like 1): Luciferase reporter assay, Western blot; PMID 26402653

Weak evidence from CLASH, PMID 23622248 (193):
PKM, UPF1, SF3B3, FOXJ2, ZFYVE27, C22orf42, ARHGEF2, HNRNPUL1, MRPL12, SELENON, IRAK1, FASN, UQCRB, FRMD4A, BAZ1B, POLR2L, HGS, NUBP1, PSMB5, AKT2, FBRSL1, RAI14, CYFIP2, URB2, RNF213,
XRCC6, RRP1, RBM15B, RNF185, RPLP1, RTCB, NTN1, TBCE, SUCLG1, LURAP1, MTHFR, H1-0, MT-CYB, EIF5A, LYPLA2, DGCR6L, MRFAP1, MAPK3, CEP78, SMARCD2, ATP6V0D1, PTCD2, RPS2, APPL1, FAAP100,
ZNF420, SCML2, YIPF5, POM121, WNK1, REEP2, SPTBN1, MTA2, DPYSL3, RBBP4, PEPD, SRPRA, NPEPPS, PDCL, KLHL15, PSMD8, QPRT, CNOT1, COMMD9, LARP1B, UBE2J2, EEF1A1, HDLBP, POLR3H, CIP2A,
EIF4B, ZNF503, ZNF324, NDE1, RPL26, ILRUN, HLA-C, INCENP, EAF1, MICALL1, STOML2, ARFGAP1, ADCY1, APP, SRSF1, SZT2, ATP8B2, RPL3, HSPA1B, MAP3K1, PELP1, YWHAQ, NARF, LRRC8B, MOGS,
NUP210, SMARCA2, NPTX2, CHCHD3, H3C4, B4GALNT3, MCM2, ABHD12, MYB, IGF2R, AMMECR1L, MRPS18A, DDX56, TRPM2, TNPO3, PFKL, MIB2, ALAS1, SH2B1, SF3B1, TMEM9B, CDK7, SET, IER3IP1, LSM4,
FBXL19, SF3B4, GPS1, GCN1, RPL4, NUDT2, RXRA, EWSR1, GLDC, ROBO1, MCMBP, KDSR, SPEN, SHMT2, PSMD1, ETF1, PML, PTPRK, TXLNA, RPP25L, WIZ, KIDINS220, EIF3B, PPAN, PPP2R1B,
SMC1A, NT5DC2, CALR, LARP4, SLC30A6, ATP5MK, EIF3C, CCNT2, KDELR1, PABPC1, HOXD13, DDX46, FEM1A, KIAA0319L, KIAA1671, METTL16, NSD2, RBSN, UBE4B, SAC3D1, LYPD1, AGO1, NUP58, FLII, TLE1,
SLC71A1, NAA10, LRR1, COPA, KIF1A, RANBP2, C1orf56, HNRNPA0, SLC25A6, IRGQ, PTMS, TAGLN2, FLOT2, AP2M1, PUS3, SLC25A15, FADS2, ZNF561

Weak evidence from HITS-CLIP, PMID 19536157 (3):
- NAT14 (N-acetyltransferase 14 (putative))
- TBC1D22B (TBC1 domain family member 22B)
- MAP3K9 (mitogen-activated protein kinase kinase kinase 9)

Weak evidence from HITS-CLIP, PMID 23313552 (4):
- C6orf141 (chromosome 6 open reading frame 141)
- CENPM (centromere protein M)
- NOTO (notochord homeobox)
- ZFPM1 (zinc finger protein, FOG family member 1)

Weak evidence from HITS-CLIP, PMID 23824327 (1):
- LRIG2 (leucine rich repeats and immunoglobulin like domains 2)

Weak evidence from HITS-CLIP, PMID 27418678 (1):
CCDC32

Weak evidence from PAR-CLIP, PMID 20371350 (1):
- CRK (CRK proto-oncogene, adaptor protein)

Weak evidence from PAR-CLIP, PMID 21572407 (2):
AKIRIN2, SETD5

Weak evidence from PAR-CLIP, PMID 22012620 (1):
SFMBT2

Weak evidence from PAR-CLIP, PMID 23446348 (1):
- F2 (coagulation factor II, thrombin)

Weak evidence from PAR-CLIP, PMID 23592263 (3):
- LPAR2 (lysophosphatidic acid receptor 2)
- SUZ12 (SUZ12 polycomb repressive complex 2 subunit)
- VEGFA (vascular endothelial growth factor A)

Weak evidence from PAR-CLIP, PMID 24398324 (2):
PTMA, PABPC3

Weak evidence from PAR-CLIP, PMID 26701625 (2):
POTEM, POTEG

Weak evidence from PAR-CLIP, PMID 27292025 (2):
- TBC1D15 (TBC1 domain family member 15)
- RPH3AL (rabphilin 3A like (without C2 domains))

Weak evidence from Sequencing, PAR-CLIP, PMID 20371350 (1):
RAP2C

Weak evidence from Sequencing, PMID 20371350 (9):
- TATDN2 (TatD DNase domain containing 2)
- PUM1 (pumilio RNA binding family member 1)
- KIF2C (kinesin family member 2C)
- TENT4A (terminal nucleotidyltransferase 4A)
- NACC2 (NACC family member 2)
- SLC11A2 (solute carrier family 11 member 2)
- ZC3H4 (zinc finger CCCH-type containing 4)
- ATXN7 (ataxin 7)
- ESRRA (estrogen related receptor alpha)

microRNA: hsa-miR-423-3p
